MNXR195958: R06681

Reaction: Aklanonic acid methyl ester (MNXM1370809) = aklaviketone (MNXM7037)
Mass and charge balanced.
Compounds:
- Aklanonic acid methyl ester (MNXM1370809; seedM:cpd09174), C22H17O8, charge -1, SMILES CCC(=O)C=C([O-])C1=C(CC(=O)OC)C=C2C(=O)C3=CC=CC(O)=C3C(=O)C2=C1O
- aklaviketone (MNXM7037; chebi:77994), C22H17O8, charge -1, SMILES CC[C@@]1(O)CC(=O)C2=C(C=C3C(=O)C4=C(C(=O)C3=C2[O-])C(O)=CC=C4)[C@H]1C(=O)OC

The same reaction in each source database:
- ModelSEED rxn04513 (R06681; aklaviketone lyase (decyclizing)): Aklanonic acid methyl ester = Aklaviketone
